Level of organisation: Molecular
Component: object thyroxine (CHEBI:30660), action increased
Upstream events: Binding, Transthyretin in serum
Downstream events: Increased, Free serum thyroxine (T4)
Taxa (evidence): rat (high)
Life stages: During development and at adulthood (high)
Sex: Mixed (high)

Name: Displacement, Serum thyroxine (T4) from transthyretin
Key event 958, AOP-Wiki

Part of:
- Interference with thyroid serum binding protein transthyretin and subsequent adverse human neurodevelopmental toxicity (AOP 152, as key event)

How it works:
Despite the two binding sites for T4 on the TTR serum binding protein, each molecule of TTR only carries a single T4 molecule due to the negative cooperativity displayed by these binding sites (Ferguson et al 1975). As such, xenobiotics and pharmacologic agents can displace T4 from TTR and early on, this was demonstrated for ethnacrynic acid, salicylates, penicillin and 2,4-dinitrophenol (Munro et al 1989). More recently, work with the flavonoid EMD 21388 (and other compounds structurally similar to thyroxine) showed competitive binding and displacement of T4 from the TTR carrier protein.
Rickenbacher et al (1986) provided initial direct evidence of competition for the T4 binding site using molecular modeling and binding assays using radiolabeled TH. Brouwer and van den Berg (1986) reported preferential binding of a metabolite of radiolabeled tetrachlorobiphenyl to TTR in rats (15 mg/kg, ip), using gel electrophoresis followed by HPLC analysis. Van den Berg (1990) used a competitive binding assay to assess the ability of hydroxylated chlorinated aromatic compounds to bind to radiolabeled T4. Van den Berg et al (1991) extended this work to 65 compounds from 12 different chemical groups in rats treated via a single ip dose and competitive binding assay. Chlorophenols were found to have higher affinity relative to other chlorinated aromatics, particular at higher levels of chlorination, and the combination of hydroxyl chlorine atoms in the ortho position. {insert Figure 2/Van den Berg 1990}
Kohrle et al (1989) showed complete displacement (via gel electrophoresis) of radiolabeled T3 and T4 by EMD 21388 in pooled rat serum followed by increase in the percent free TH as measured by equilibrium dialysis. Complete inhibition occurred at 10 umol and displaced T4 from TTR to serum albumin and thyroxine-binding globulin (TBG), which normally serve a lesser role in thyroid hormone transport in humans. {insert Figure 2}
Kohrle et al (1989) administered EMD 21388 via ip route to rats at 2 umol/100 g BW and observed displacement of radiolabeled T3 and T4 from TTR followed by a decrease of T3 and T4 in serum while the percent free TH remained unchanged. {insert Figures 3-5}
Lueprasitsakul et al (1990) repeated this protocol and found that inhibition of binding occurred within 3 minutes followed by a decrease in serum T4 concentration and an increase in both serum percent free T4 as well serum total T4. {insert Figures 1 and 4}
Mendel et al (1992) demonstrated in rats dosed via IP with EMD 21388 (2 μmol/100 g BW) both displacement of radiolabeled T4 from TTR (as assessed via electrophoresis of serum proteins) and susbsequent increase of free T4 in serum.
To initially evaluate the impact of EMD 21388 on maternal/fetal hormones, Pedraza et al (1996) administered 2.5 mg 21388/day subcutaneously in pregnant female rats which led to displacement of T4 from TTR, reduced total T4 and increased free T4 in maternal circulation.
Compounds that have been found to compete with TTR for binding to T4 (and thus lead to some degree of thyroid disruption) include pharmaceuticals and environmental contaminants, such as halogenated aromatic compounds. This latter category include PCBs, PBBs, PBDEs and perfluoro compounds and specifically, hydroxylated metabolites of all these compounds often display greater binding affinity than the natural ligand; however, this is a function of degree of halogenation as well as orientation of the halogens and hydroxyl functional group.
Gutshall et al 1989 treated male Wistar rats with a single IP dose of perfluorodecanoic acid (PFDA) and 125I and then measured TH, uptake of 125I, liver enzymes and binding of [125I]-T4 to albumin. The authors did not observe increased conversion of T4 to rT3 but did note that PFDA displaced [125I]-T4 from rat albumin with an affinity similar to T4. While this study involved albumin, it showed that perfluoro compounds may also have potential to interact with thyroid serum transport proteins.
Meerts et al 2000 investigated the affinity of several polybrominated flame retardants (including 17 PBDE congeners) to TTR using human TTR in an in vitro competitive binding assay and [125I]-T4. Pentabromophenol and tetrabromobisphenol A were found to have affinities 7-10 fold that of T4; however, a microsomal enzyme mediated transformation was needed first (i.e. hydroxylation) for PBDEs. It should be noted that no reference OH-PBDEs were available at the time of this experiment. Like the PCB congeners, degree of bromination is a driver of binding potency as is the nature of the halogen substitution (as well as hydroxy substitution). In addition, brominated analogs are more potent in general relative to chlorinated ones. Hydroxylation of parent compound via CYP2B enzymes appears to be a prerequisite of binding to TTR.
Hallgren et al 2001 treated female Sprague Dawley rats and C57BL/6 mice daily with Aroclor 1254, PCB-105, Bromkal 70-5 DE (commercial PBDE mixture) or BDE-47 via gavage for 14 days and measured TH, induction of microsomal phase I enzymes (EROD, MROD, PROD) and UDP UGT activity. Free and total T4 was decreased in both species with no significant change to TSH and minimal impact on UDP UGT activity. Rats were found to be more sensitive than mice to the observed effects. The findings suggested that PBDEs may be metabolized by CYP2B, but also CYP1A to an extent, and that these induced enzymes increased the availability of hydroxylated metabolites in vivo and increase binding to T4 transport proteins.
Hallgren and Darnerud 2002 treated female Sprague Dawley rats with BDE-47, Aroclor 1254 and Witaclor 171P, alone or in combinations, daily via gastric intubation for 14 days. Microsomal enzyme (cytochrome P450 isozymes and UDP UGTs), ex vivo binding of [125I]-T4 to plasma proteins and light microscopy morphology of the thyroid was examined. Aroclor 1254 and BDE-47 was observed to decrease T4, decrease [125I]-T4 binding to TTR, induce several phase I enzymes as well as moderate elevation of UDP UGT activity. These data suggested that decreased plasma T4 is mainly due to interference with serum transport binding of parent and metabolites to TTR; however, there was clearly some role for glucuronidation in reducing T4 in this study. (PCB mixtures have been demonstrated to impact a number of different endpoints affecting normal thyroid homeostasis.)
Metabolites of BDE 47 formed by CYP2B6 include hydroxylated BDE 47 in addition to other hydroxylated congeners (Erratico et al 2013, Feo et al 2013) and it should be noted that CYP2B6 is also expressed in brain which has implications for formation of hydroxylates in that tissue (Miksys and Tyndale 2004).
Cao et al 2004 performed molecular docking analysis on the TTR and OH-PBDE interactions and confirmed the effect of degree of bromination.
Darnerud et al 2006 treated female Sprague Dawley rats with BDE 47 or Bromkal 70-5 DE at 2 doses via gavage daily for 2 weeks. Thyroid hormones were measured from plasma via radioimmunoassay and samples pooled for analysis for individual congeners (BDEs 28, 47, 66, 99, 100, 138, 153, 154) and internal plasma doses were calculated that corresponded with decreased free T4. This critical dose was estimated to be ~ 400 ug/g lipid BDE 47 based on significant reduction of free T4.
Hamers et al 2006, 2008 collectively found that OH-PBDEs act as agonists or antagonists at TH receptors, that OH-PBDEs with high affinity for T4 can be detected in human serum and all metabolites were found to be more potent than the natural ligand in vitro using rat liver microsomes (3-OH-BDE-47 was found to have the highest potency).
Lau et al 2007 and Chang et al 2008 reported that PFOS alters serum T4 via interference with binding proteins, leading to a transient increase in free T4 and decrease in TSH.
Weiss et al 2009 were the first to examine the potential of 24 perfluorinated compounds and 6 structurally-related fatty acids to compete with T4 for TTR via [125I]-T4 binding assay and HPLC-MS/MS analysis. From this analysis, 56 chemical descriptors to evaluate the structure-activity relationship (SAR) of binding potency of perfluorinated compounds to TTR. Binding potency was found to strengthen with degree of fluorination, with maximum potency found at a chain length of eight (8) carbons; however, in general, the perfluorinated compounds were found to have T4 binding potency at about 10% that of the natural ligand.
Cao et al 2010 looked at binding interactions for 14 OH-PBDEs with TTR and TBG using fluorescence probe & competitive binding assay, circular dichroism (spectroscopic measurement of a protein’s secondary structure) and molecular docking analyses. Binding constant data was generated for the first time and affinity was observed to increase with degree of bromination, until a peak at the 5- and 6-brominated diphenyl ethers was reached. CD analysis showed that the OH-PDBEs bind to TTR and TBG at the same sites as the natural ligand while the molecular docking studies revealed a ligand-binding channel in TTR that was mostly hydrophobic inside but characterized by a positive-charged Lys15 residue at the channel entrance. The novel binding constant allowed meaningful quantitative evaluation of competitive displacement, by assuming human serum levels reported in the literature (Athanasiadou et al 2008; Marchesini et al 2008) and choosing the congener with the highest potency (5-OH-BDE47). This evaluation suggested that competitive displacement would be insignificant, as serum levels of protein-bound 5-OH-BDE47 are at least two orders of magnitude lower than protein-bound T4 (suggesting ~10% T4 displacement by 5-OH-BDE47).
Cao et al 2011 generated binding constant data for the interactions of BPA and TH for TTR, TBG and human albumin via fluorescence probe, noting that concentrations of BPA commonly reported in human plasma are likely not high enough to interfere with T4 transport in serum. A large excess of TTR and albumin in plasma are found relative to T4 and BPA and there is no competition for binding, which is further supported by the fact that affinity of BPA for T4 is much weaker than the natural ligand (by 2-3 orders of magnitude).
Ren and Guo 2012 designed a fluorescin T4 conjugate for use as a fluorescence probe in binding assays to examine interaction between eleven OH-PBDEs and transport proteins TTR and TBG. 3-OH-BDE47 and 3’-OH-BDE154 were found to be competitive with T4.
Ren et al 2013 higher brominated OH-PBDEs act as antagonists (i.e. BDEs 154 and 188) while lesser bromination (i.e. BDEs 47) found to be agonists
Grimm et al 2013 used fluorescence probe displacement and molecular docking simulations to characterize the binding of sulfated PCB metabolites to TTR, and stability and reversibility of these complexes were characterized by HPLC. The hydroxylated PCB metabolites (OH-PCBs) are excellent substrates for sulfation (phase II conjugation) via sulfotransferases (SULTs) and thus could represent another mechanism through which clearance can occur. Of the five lower-chlorinated sulfates for which Kd values were generated and compared against T4, only one would be considered a competitive inhibitor (4’PCB 11 sulfate) and the only case where the sulfate displays higher affinity than its corresponding OH metabolite (4’ OH-PCB 11). Molecular docking simulation confirmed the affinity that PCB sulfates have for TTR, confirming previous reports showing higher affinity among those congeners with meta- and para-chlorination. These data demonstrate the toxicological relevance of PCB sulfates to TTR-mediated transport of thyroid hormones in serum for the first time. The generation of sulfates from OH-PCBs could be another mechanism through which PCBs may disrupt thyroid homeostasis.
Weiss et al 2015 compiled a database of 250 compounds and mixtures (including 33 never tested before), of which 144 were TTR binders and 36% (n=52) of these were found to be more potent than the natural ligand T4. The vast majority of these 52 (n=48) were aromatic, halogenated and hydroxylated. A subset of 220 compounds was further analyzed via PCA and a set of chemical descriptors to understand the chemical characteristics of TTR binders and four significant components were found to explain 85% of the variance.
Zhang et al 2015 developed a QSAR model and applied to a database of almost 500 dust contaminants taken from literature data and over 400 in silico derived metabolites, predicting 37 contaminants and 230 metabolites as potential TTR binders. Twenty-three (23) contaminants were than analyzed via radioligand binding assay which identified four novel TTR ligands that were then analyzed via molecular docking studies.

How it is measured or detected:
Methods that have been previously reviewed and approved by a recognized authority should be included in the Overview section above. All other methods, including those well established in the published literature, should be described here. Consider the following criteria when describing each method: 1. Is the assay fit for purpose? 2. Is the assay directly or indirectly (i.e. a surrogate) related to a key event relevant to the final adverse effect in question? 3. Is the assay repeatable? 4. Is the assay reproducible?
In humans, approximately 0.03% of total serum T4 is present in unbound/free condition (Refetoff et al 1970). Of the bound T4, approximately 75% is bound to TBG, approximately 20% to TTR and the remainder to ALB and some high density lipoprotein carriers. ALB is present at roughly 100-fold the molar concentration of TTR and roughly 2,000-fold higher than TBG; however, the affinity of T4 to TBG is 50-fold higher than TTR and 7,000-fold higher than ALB (Refetoff 2015). TTR binds roughly 80% of the T4 circulating in ventricular CSF although it constitutes only 25% of protein found there (Herbert et al 1986). In serum, only about 0.5% of circulating TTR is bound to T4, average serum concentration is 25 mg/dL (which can bind up to 300 ug T4/dL (Refetoff 2015).
TTR can be measured by densitometry after its separation from other serum proteins via electrophoresis, hormone saturation and/or immunoassays (Refetoff 2015).
Total T4 is most often measured using human serum based diagnostic kits, but free T4 (and T3) is only directly measured through equilibrium dialysis and ultrafiltration (Midgley 2001). Large volumes of serum must be used due to the very low concentrations of free T4 normally found (0.1% of total T4), which requires pooling of samples taken from fetus or pup. Some researchers have tried to “micronize” this process through combining RIA to measure total TH and dialysis to estimate the free fraction (Zoeller et al 2007). Extracted materials can also be quantified by HPLC. The reference range for free T4 is 9.8 to 18.8 pM/L (Dirinck et al 2016).
T3 is found in similar plasma concentrations to T4 (i.e. 5-10 pM) with < 0.4% being in the unbound state. Measuring free serum T3 is labor intensive and requires equipment not available in many clinical reference laboratories and thus ultrafiltration is often used (Abdalla and Bianco 2014). Immunoassays and MS/MS are also used.
Measuring displacement of T4 from serum transport proteins is done mainly via one of three in vitro methods: radioligand binding assay, plasmon resonance-based biosensor, or fluorescence displacement.
Radioligand binding assays, using [125I]-T4 as a label, were developed to demonstrate affinity for xenobiotics to human or rat TTR and TBG (Brouwer and van den Berg 1986, Lans et al 1994). The most commonly used method was first published by Somack et al 1982 and adapted by Hamers et al 2006, Lans et al 1993 and Ucan-Marin et al 2010. Similar assays have been developed using [125I]-T3 as a label for affinity to chicken and bullfrog TTR (Yamauchi et al 2003). Radioligand methods suffer from having to use heavily regulated isotopes and lower throughput to provide free T4 measurements (due to the extra wash/separation procedure needed). The most well-known protocol uses TTR purified from human serum (which may not be as stable as recombinant) and performed in a pure aqueous solution, which may not be as stable for lipophilic compounds (Chauhan et al 2000 is an example using PCBs).
Purkey et al 2001 published a binding assay using polyclonal TTR antibodies covalently bound to sepharose resin which is then mixed with plasma pre-treated with compound of interest, washed and analyzed via HPLC.
Marchesini et al 2006 reported on the development of two surface plasmon resonance(SPR)-based biosensor assays using recombinant TTR and TBG, validated with known thyroid disruptors and structurally related compounds including halogenated phenols, polychlorinated biphenyls, bisphenols and a hydroxylated PCB metabolite (4-OH-CB 14). TH is covalently bound to a gold-layered chip and a mixture of the compound of interest and transport protein are injected in a flow cell passing over the bound TH. The authors found that these biosensor methods were more sensitive (IC50 of 8.6 ± 0.7 nM for rTTR), easier to perform and more rapid that radioligand binding assays and immunoprecipitation-HPLC.
Marchesini et al 2008 applied their biosensor-based screen to 62 chemicals of public health concern and found that hydroxylated metabolites of PCBs (particularly para-hydroxylated ones) and PBDEs (BDEs 47, 49 and 99) displayed the most potent binding to TBG and TTR, confirming many other previous studies. The authors conclude their optimized assays are suitable for high-throughput screening for potential thyroid disruption.
Cao et al 2010, Cao et al 2011 and Ren and Guo 2012 developed the FLU-TTR, based on a protein-binding fluorescent probe (ANSA, or 8-anilo-1-naphthalenesulfonic acid ammonium salt) that becomes highly fluorescent after binding to T4. When the compound of interest is introduced and displaces the ANSA-thyroxine probe, this fluorescence is reduced. This allows generation of binding constant (K) data as opposed to past efforts that generated IC50 values. Cao et al 2011 developed a fluorescent microtiter method for pTTR and TBG tested with bisphenol A.
Montano et al 2012 developed a competitive T4-TTR fluorescence displacement assay in a 96-well format, modified from the original method (Nilsson and Petersen 1975) and using a new selective method to extract hydroxylated metabolites while reducing fatty acid interference (modified from Hovander et al 2000).
Aqai et al 2012 described a rapid and isotope-free (13C6-T4) screening of thyroid transport protein ligands, using a competitive binding assay for rTTR using fast ultrahigh performance LC-electrospray ionization triple-quadrupole MS. The method involves the use of immunomagnetic beads followed by screening with flow cytometry and UPLC-MS. The high-throughput screening mode is capable of detecting T4 in water at the part-per-trillion level and in the part-per-billion level in urine.
Relevant Phase II enzymes that are responsible for TH metabolism include UGT1A1, UGT1A6 and SULT2A1 while relevant cellular import/export transport proteins include MCT8, OATP1A4 and MRP2. All contribute towards systemic clearance of TH and conjugates from serum whether increasing biliary excretion or moving TH into tissues and across the placenta and BBB. Enzyme induction can only be measured via in vitro cell-based assays and since these enzymes are all controlled by specific nuclear receptors, assays targeting these receptors might act as surrogate measurement (Murk et al 2013). Several methods measuring expression of UGT or SULT mRNA have been published; however, there have been limited efforts to develop higher-throughput methods. The EPA ToxCast Phase I efforts used quantitative nuclease protection assays (qNPA) to screen several hundred chemicals for UGT1A1 and SULT2A1 (Rotroff et al 2010, Sinz et al 2006).

References:
Abdalla, S.M. and A.C. Bianco. (2014) Defending plasma T3 is a biological priority. Clin. Endocrinol. (Oxf) 81(5): 633-641.
Alshehri, B., D’Souza, D. G., Lee, J. Y., Petratos, S., & Richardson, S. J. (2015). The Diversity of Mechanisms Influenced by Transthyretin in Neurobiology: Development, Disease and Endocrine Disruption. Journal of Neuroendocrinology, 27(5), 303–323. http://doi.org/10.1111/jne.12271
Andrea, T.A., R.R. Cavalieri, I.D. Goldfine and E.C. Jorgensen (1980) Binding of thyroid hormones and analogues to the human plasma protein prealbumin. Biochemistry 19(1): 55-63.
Aqai, P., C. Fryganas, M. Mizuguchi, W. Haasnoot and M.W. Nielen. (2012) Triple bioaffinity mass spectrometry concept for thyroid transporter ligands. Anal. Chem. 84(15): 6488-6493.
Athanasiadou, M., S.N. Cuadra, G. Marsh, A> Bergman, and K. Jakobsson. (2008) Polybrominated diphenyl ethers (PBDEs) and bioaccumulative hydroxylated PBDE metabolites in young humans from Managua, Nicaragua. Environ. Health Perspect. 116(3): 400-408.
Barter, R.A. and C.D. Klaassen. (1994) Reduction of thyroid hormone levels and alteration of thyroid function by four representative UDP-glucuronosyltransferase inducers in rats. Toxicol. Appl. Pharmacol. 128(1): 9-17.
Blake, C.C., J.M. Burridge and S.J. Oatley. (1978) X-ray analysis of thyroid hormone binding to prealbumin. Biochem Soc. Trans. 6(6): 1114-1118.
Bloom, M.S., J.E. Vena, J.R. Olson and P.J. Kostyniak. (2009) Assessment of polychlorinated biphenyl congeners, thyroid stimulating hormone, and free thyroxine among New York state anglers. Int. J. Hyg. Environ. Health 212(6): 599-611.
Branchi, I., E. Alleva and L.G. Costa. (2002) Effects of perinatal exposure to a polybrominated diphenyl ether (PBDE 99) on mouse neurobehavioural development. Neurotoxicology 23(3): 375-384.
Brouwer, a, & van den Berg, K. J. (1986). Binding of a metabolite of 3,4,3’,4'-tetrachlorobiphenyl to transthyretin reduces serum vitamin A transport by inhibiting the formation of the protein complex carrying both retinol and thyroxin. Toxicology and Applied Pharmacology, 85(3), 301–312.
Calvo, R.M., E. Jauniaux, B. Gulbis, M. Asuncion, C. Gervy, B. Contempre and G. Morreale de Escobar. (2002) Fetal tissues are exposed to biologically relevant free thyroxine concentrations during early phases of development. J. Clin. Endocrinol. Metab. 87(4); 1768-1777.
Cao, J., L.H. Guo, B. Wan and Y. Wei. (2011) In vitro fluorescence displacement investigation of thyroxine transport disruption by bisphenol A. J. Environ Sci, (China) 23(2): 315-321.
Cao, J., Y. Lin, L.H. Guo, A.Q. Zhang, Y. Wei and Y. Yang. (2010) Structure-based investigation on the binding interaction of hydroxylated polybrominated diphenyl ethers with thyroxine transport proteins. Toxicology 277(1-3): 20-28.
Chan, S.Y., J.A. Franklyn, H.N. Pemberton, J.N. Bulmer, T.J. Visser, C.J. McCabe and M.D. Kilby. (2006) Monocarboxylate transporter 8 expression in the human placenta: the effects of severe intrauterine growth restriction. J. Endocrinol. 189(3): 465-471.
Chan, S., S. Kachilele, C.J. McCabe, L.A. Tannahill, K. Boelaert, N.J. Gittoes, T.J. Visser, J.A. Franklyn and M.D. Kilby. (2002) Early expression of thyroid hormone deiodinases and receptors in human fetal cerebral cortex. Brain Res. Dev. Brain Res. 138(2): 109-116.
Chang, S.C., J.R. Thibodeaux, M.L. Eastvold, D.J. Ehresman, J.A. Bjork, J.W. Froehlich, C. Lau, R.J. Singh, K.B. Wallace and J.L. Butenhoff. (2008) Thyroid hormone status and pituitary function in adult rats given oral doses of perfluorooctanesulfonate (PFOS). Toxicology 243(3): 330-339.
Chanoine, J.-P., Alex, S., Fang, S. L., Stone, S., Leonard, J. L., Kohrle, J., & Braverman, L. E. (1992). Role of transthyretin in the transport of thyroxine from the blood to the choroid plexus, the cerebrospinal fluid and the brain. Endocrinology, 130(2), 933–938.
Chauhan, K. R., Kodavanti, P. R. S., & McKinney, J. D. (2000). Assessing the Role of ortho-Substitution on Polychlorinated Biphenyl Binding to Transthyretin, a Thyroxine Transport Protein. Toxicology and Applied Pharmacology, 162(1), 10–21. http://doi.org/10.1006/taap.1999.8826
Cheek, A.O., K. Kow, J. Chen and J.A. McLachlan. (1999) Potential mechanisms of thyroid disruption in humans: interaction of organochlorine compounds with thyroid receptor, transthyretin, and thyroid-binding globulin. Environ. Health Perspect. 107(4): 273-278.
Chevrier, J., K.G. Harley, A. Bradman, M. Gharbi, A. Sjodin and B. Eskenazi. (2010) Polybrominated diphenyl ether (PBDE) flame retardants and thyroid hormone during pregnancy. Environ. Health Perspect. 118(10) : 1444-1449.
Chopra, I.J., P. Taing and L. Mikus. (1996) Direct determination of free triiodothyronine (T3) in undiluted serum by equilibrium dialysis/radioimmunoassay (RIA). Thyroid 6(4): 255-259.
Costa, L.G., R. de Laat, S. Tagliaferri and C. Pellacani. (2014) A mechanistic view of polybrominated diphenyl ether (PBDE) developmental neurotoxicity. 230(2): 282-294.
Dallaire, R., G. Muckle, E. Dewailly, S.W. Jacobson, J.L. Jacobson, T.M. Sandanger, C.D. Sandau and P. Ayotte. (2009a) Thyroid hormone levels of pregnant inuit women and their infants exposed to environmental contaminants. Environ. Health Perspect. 117(6): 1014-1020.
Dallaire, R., E. Dewailly, D. Pereg, S. Dery and P. Ayotte. (2009b) Thyroid function and plasma concentrations of polyhalogenated compounds in Inuit adults. Environ. Health Perspect. 117(9): 1380-1386.
Darnerud, P.O., D. Morse, E. Klasson-Wehler and A Brouwer. (1996) Binding of a 3,3', 4,4'-tetrachlorobiphenyl (CB-77) metabolite to fetal transthyretin and effects on fetal thyroid hormone levels in mice. Toxicology 106(1-3): 105-114.
De Escobar, G.M., M.J. Obregon and F.E. del Rey. (2004) Maternal thyroid hormones early in pregnancy and fetal brain development. Best Pract. Res. Clin. Endocrinol. Metab. 18(2): 225-248.
Dirinck, E., A.C. Dirtu, G. Malarvanna, A. Covaci, P.G. Jorens and L.F. Van Gall. (2016) A Preliminary Link between Hydroxylated Metabolites of Polychlorinated Biphenyls and Free Thyroxin in Humans. Int. J. Environ. Res. Public Health 13(4): 421.
Eguchi, A., K. Nomiyama, N. Minh Tue, P.T. Trang, P. Hung Viet, S. Takahashi and S. Tanabe. (2015) Residue profiles of organohalogen compounds in human serum from e-waste recycling sites in North Vietnam: Association with thyroid hormone levels. Environ. Res. 137: 440-449.
Emerson, C.H., J.H. Cohen III, R.A Yung, S. Alex and S.L. Fang. (1990) Gender-related differences of serum thyroxine-binding proteins in the rat. Acta Endocrinol. (Copenh) 123(1): 72-78.
Erratico, C.A., A. Steitz and S.M. Bandiera. (2013) Biotransformation of 2,2',4,4'-tetrabromodiphenyl ether (BDE-47) by human liver microsomes: identification of cytochrome P450 2B6 as the major enzyme involved. Chem. Res. Toxicol. 26(5): 721-731.
Erratico, C.A., S.C. Moffatt and S.M. Bandiera. (2011) Comparative oxidative metabolism of BDE-47 and BDE-99 by rat hepatic microsomes. Toxicol. Sci. 123(1): 37-47.
Eskenazi, B., J. Chevrier, S.A. Rauch, K. Kogul, K.G. Harley, C. Johnson, C. Trujillo, A. Sjodin and A. Bradman. (2013) In utero and childhood polybrominated diphenyl ether (PBDE) exposures and neurodevelopment in the CHAMACOS study. 121(2) : 257-262.
Feo, M.L., M.S. Gross, B.P. McGarrigle, E. Eljarrat, D. Barcelo, D.S. Aga and J.R. Olson. (2013) Biotransformation of BDE-47 to potentially toxic metabolites is predominantly mediated by human CYP2B6. Environ. Health Persepct. 121(4): 440-446.
Ferguson, R.N., H. Edelhoch, H.A. Saroff, J. Robbins and H.J. Cahnmann (1975) Negative cooperativity in the binding of thyroxine to human serum prealbumin. Preparation of tritium-labeled 8-anilino-1-naphthalenesulfonic acid. Biochemistry 14(2): 282-289.
Friesema EC, Jansen J, Jachtenberg JW, Visser WE, Kester MH, Visser TJ 2008 Effective cellular uptake and efflux of thyroid hormone by human monocarboxylate transporter 10. Molecular endocrinology (Baltimore, Md 22:1357-1369
Friesema EC, Kuiper GG, Jansen J, Visser TJ, Kester MH 2006 Thyroid hormone transport by the human monocarboxylate transporter 8 and its rate-limiting role in intracellular metabolism. Molecular endocrinology (Baltimore, Md 20:2761-2772
Friesma, E.C., J. Jansen and T.J. Visser. (2005) Thyroid hormone transporters. Biochem. Soc. Trans. 33(part 1): 228-232.
Friesema EC, Ganguly S, Abdalla A, Manning Fox JE, Halestrap AP, Visser TJ 2003 Identification of monocarboxylate transporter 8 as a specific thyroid hormone transporter. J Biol Chem 278:40128-40135
Grimm, F. a., Lehmler, H. J., He, X., Robertson, L. W., & Duffel, M. W. (2013). Sulfated metabolites of polychlorinated biphenyls are high-affinity ligands for the thyroid hormone transport protein transthyretin. Environmental Health Perspectives, 121(6), 657–662.
Gutshall, D.M., G.D. Pilcher and A.E. Langley. (1989) Mechanism of the serum thyroid hormone lowering effect of perfluoro-n-decanoic acid (PFDA) in rats. J. Toxicol. Environ. Health 28(1): 53-65.
Hagenbuch, B. (2007) Cellular entry of thyroid hormones by organic anion transporting polypeptides. Best Pract. Res. Clin. Endocrinol. Metab. 21(2): 209-221.
Hagenbuch B, Meier PJ 2004 Organic anion transporting polypeptides of the OATP/ SLC21 family: phylogenetic classification as OATP/ SLCO superfamily, new nomenclature and molecular/functional properties. Pflugers Arch 447:653-665
Hagmar, L., L. Rylander, E. Dyremark, E. Klasson-Wehler and E.M. Erfurth. (2001a). Plasma concentrations of persistent organochlorines in relation to thyrotropin and thyroid hormone levels in women. Int. Arch. Occup. Environ. Health 74(3): 184-188.
Hagmar, L., J. Bjork, A. Sjodin, A. Bergman and E.M. Erfurth. (2001b) Plasma levels of persistent organohalogens and hormone levels in adult male humans. Arch. Environ. Health 56(2): 138-143.
Hallgren, S., T. Sinjari, H. Hakansson and P.O. Darnerud. (2001) Effects of polybrominated diphenyl ethers (PBDEs) and polychlorinated biphenyls (PCBs) on thyroid hormone and vitamin A levels in rats and mice. 75(4): 200-208.
Hallgren, S. and P.O. Darnerud. (2002) Polybrominated diphenyl ethers (PBDEs), polychlorinated biphenyls (PCBs) and chlorinated paraffins (CPs) in rats-testing interactions and mechanisms for thyroid hormone effects. Toxicology 177(203): 227-243.
Hamers, T., J.H. Kamstra, E. Sonneveld, A.J. Murk, M.H. Kester, P.L. Andersson, J. Legler and A. Brouwer. (2006) In vitro profiling of the endocrine-disrupting potency of brominated flame retardants. Toxicol. Sci. 92(1): 157-173.
Hamers, T., Kamstra, E. Sonneveld, A.J. Murk, T.J. Visser, M.J. Van Velzen, A. Brouwer and A. Bergman. (2008) Biotransformation of brominated flame retardants into potentially endocrine-disrupting metabolites, with special attention to 2,2',4,4'-tetrabromodiphenyl ether (BDE-47). Mol. Nutr. Food Res. 52(2): 284-298.
Harley, K.G., A.R. Marks, J. Chevrier, A. Bradman, A. Sjodin and B. Eskenazi. (2010) PBDE concentrations in women's serum and fecundability. Environ. Health Perspect. 118(5): 699-704.
Henneman, G., R. Docter, E.C. Friesma, M. de Jong, E.P. Krenning and T.J. Visser. (2001) Plasma membrane transport of thyroid hormones and its role in thyroid hormone metabolism and bioavailability. Endocr. Rev. 22(4): 451-476.
Heuer, H. (2007) The importance of thyroid hormone transporters for brain development and function. Best Pract. Res. Clin. Endocrinol. Metab. 21(2): 265-276.
Hood, A. and C.D. Klaassen. (2000a) Differential effects of microsomal enzyme inducers on in vitro thyroxine (T(4)) and triiodothyronine (T(3)) glucuronidation. Toxicol. Sci. 55(1): 78-84.
Hood, A. and C.D. Klaassen. (2000b) Effects of microsomal enzyme inducers on outer-ring deiodinase activity toward thyroid hormones in various rat tissues. Toxicol. Appl. Pharmacol. 163(3): 240-248.
Hovander, L., M. Athanasiadou, L. Asplund, S. Jensen and E.K. Wehler. (2000). Extraction and cleanup methods for analysis of phenolic and neutral organohalogens in plasma. 24(8): 696-703.
Hume, R., J. Simpson, C. Delahunty, H. van Toor, S.Y. Wu, F.L. Williams, T.J. Visser et al. (2004) Human fetal and cord serum thyroid hormones: developmental trends and interrelationships. J. Clin. Endocrinol. Metab. 89(8): 4097-4103.
Inoue, K., F. Okada, R. Ito, S. Kato, S. Sasaki, S. Nakajima, A. Uno, Y. Saijo, F. Sata, Y. Yoshimura, R. Kishi and H. Nakazawa. (2004) Perfluorooctane sulfonate (PFOS) and related perfluorinated compounds in human maternal and cord blood samples: assessment of PFOS exposure in a susceptible population during pregnancy. Environ. Health Perspect. 112(11): 1204-1207.
Kato, Y., K. Haraguchi, M. Onishi, S. Ikushiro, T. Endo, C. Ohta, N. Koga, S Yamada and M. Degawa. (2014) 3,3',4,4'-Tetrachlorobiphenyl-mediated decrease of serum thyroxine level in C57BL/6 and DBA/2 mice occurs mainly through enhanced accumulation of thyroxine in the liver. Biol. Pharm. Bull. 37(3) 504-509.
Kato, Y., M. Onishi, K. Haraguchi, S. Ikushiro, C. Ohta, N. Koga, T. Endo, S. Yamada and M. Degawa. (2013) A possible mechanism for 2,3',4,4',5'-pentachlorobiphenyl-mediated decrease in serum thyroxine level in mice. Biol. Pharm. Bull. 36(10): 1594-1601.
Kato, Y., S. Tamaki, K. Haraguchi, S. Ikushiro, M. Sekimoto, C. Ohta, T. Endo, N. Koga, S. Yamada and M. Degawa. (2012) Comparative study on 2,2',4,5,5'-pentachlorobiphenyl-mediated decrease in serum thyroxine level between C57BL/6 and its transthyretin-deficient mice. Toxicol. Appl. Pharmacol. 263(3): 323-329.
Kato, Y., M. Onishi, K. Haraguchi, S. Ikushiro, C. Ohta, N. Koga, T. Endo, S. Yamada and M. Degawa. (2011) A possible mechanism for 2,2',4,4',5,5'-hexachlorobiphenyl-mediated decrease in serum thyroxine level in mice. Toxicol. Appl. Pharmacol. 254(1): 48-55.
Kato, Y., K. Haraguchi, M. Kubota, Y. Seto, S. Ikushiro, T. Sakaki, N. Koga, S. Yamada and M. Degawa. (2009) 4-Hydroxy-2,2',3,4',5,5',6-heptachlorobiphenyl-mediated decrease in serum thyroxine level in mice occurs through increase in accumulation of thyroxine in the liver. Drug Metab. Dispos. 37(10): 2095-2102.
Kato, Y., S. Ikushiro, R. Takiguchi, K. Haraguchi, N. Koga, S. Uchida, T. Sakaki, S. Yamada, J. Kanno and M. Degawa. (2007) A novel mechanism for polychlorinated biphenyl-induced decrease in serum thyroxine level in rats. Drug Metab. Dispos. 35(10) : 1949-1955.
Kato, Y., S. Ikushiro, K. Haraguchi, T. Yamazaki, Y. Ito, H. Suzuki, R. Kimura, S. Yamada, T. Inoue and M. Degawa. (2004) A possible mechanism for decrease in serum thyroxine level by polychlorinated biphenyls in Wistar and Gunn rats. Toxicol. Sci. 81(2): 309-315.
Kato, Y., K. Haraguchi, T. Yamazuki, Y. Ito, S. Miyajima, K. Nemoto, N. Koga, R. Kimura and M. Degawa. (2003) Effects of polychlorinated biphenyls, kanechlor-500, on serum thyroid hormone levels in rats and mice. Toxicol. Sci. 72(2): 235-241.
Kim, S.Y., E.S. Choi, H.J. Lee, C. Moon and E. Kim. (2015) Transthyretin as a new transporter of nanoparticles for receptor-mediated transcytosis in rat brain microvessels. Colloids Surf B Biointerfaces 136: 989-996.
Kim do K, Kanai Y, Matsuo H, Kim JY, Chairoungdua A, Kobayashi Y, Enomoto A, Cha SH, Goya T, Endou H 2002 The human T-type amino acid transporter-1: characterization, gene organization, and chromosomal location. Genomics 79:95-103
Kohrle, J., S.L. Fang, Y. Yang, K. Irmscher, R.D. Hesch, S. Pino, S. Alex, and L.E. Braverman. (1989). Rapid effects of the flavonoid EMD 21388 on serum thyroid hormone binding and thyrotropin regulation in the rat. Endocrinoloy 125: 532-537
Koopman-Essenboom, C., D.C. Morse, N. Weisglas-Kuperus, I.J. Lutkeschipholt, C.G. Van der Paauw, L.G. Tuinstra, A. Brouwer and P.J. Sauer. (1994) Effects of dioxins and polychlorinated biphenyls on thyroid hormone status of pregnant women and their infants. Pediatr. Res. 36(4): 468-473.
Lans, M. C., Klasson-Wehler, E., Willemsen, M., Meussen, E., Safe, S., & Brouwer, A. (1993). STRUCTURE-DEPENDENT, COMPETITIVE INTERACTION OF HYDROXY-POLYCHLOROBIPHENYLS, -DIBENZO-p-DIOXINS AND -DIBENZOFURANS WITH HUMAN TRANSTHYRETIN. Chemico-Biological Interactions, 88, 7–21.
Lans, M. C., Spiertz, C., Brouwer, a, & Koeman, J. H. (1994). Different competition of thyroxine binding to transthyretin and thyroxine-binding globulin by hydroxy-PCBs, PCDDs and PCDFs. European Journal of Pharmacology, 270(2-3), 129–136. http://doi.org/10.1016/0926-6917(94)90054-X
Larsson, M., Pettersson, T., & Carlström, a. (1985). Thyroid hormone binding in serum of 15 vertebrate species: isolation of thyroxine-binding globulin and prealbumin analogs. General and Comparative Endocrinology, 58(3), 360–375.
Loubiere, L.S., E. Vasilopoulou, J.N. Bulmer, P.M. Taylor, B. Stieger, F. Verrey, C.J. McCabe, J.A. Franklyn, M.D. Kilby and S.Y. Chan. (2010) Expression of thyroid hormone transporters in the human placenta and changes associated with intrauterine growth restriction. Placenta 31(4): 295-304.
Lueprasitsakul, W., Alex, S., Fang, S. L., Pino, S., Irmscher, K., Köhrle, J., & Braverman, L. E. (1990). Flavonoid administration immediately displaces thyroxine (T4) from serum transthyretin, increases serum free T4, and decreases serum thyrotropin in the rat. Endocrinology 126 (6)
Lupton, S.J., P. McGarrigle, J.R. Olson, T.D. Wood and D.S. Aga. (2010) Analysis of hydroxylated polybrominated diphenyl ether metabolites by liquid chromatography/atmospheric pressure chemical ionization tandem mass spectrometry. Rapid Commun. Mass. Spectrom. 24(15): 2227-2235.
Lupton, S.J., B.P. McGarrigle, J.R. Olson, T.D. Wood and D.S. Aga. (2009) Analysis of hydroxylated polybrominated diphenyl ether metabolites by liquid chromatography/atmospheric pressure chemical ionization tandem mass spectrometry. 22(11): 1802-1809.
Malmberg, T., M. Athanasiadou, G. Marsh, I. Brandt and A. Bergman. (2005) Identification of hydroxylated polybrominated diphenyl ether metabolites in blood plasma from polybrominated diphenyl ether exposed rats. 39(14): 5342-5348.
Marchesini, G.R., E. Meulenberg, W. Haasnoot, M. Mizuguchi and H. Irth. (2006) Biosensor recognition of thyroid-disrupting chemicals using transport proteins. Anal. Chem. 78(4): 1107-1114.
Marchesini, G.R., A. Meimaridou, W. Haasnoot, E. Meulenberg, F. Albertus, M. Mizuguchi, M. Takeuchi, H. Irth and A.J. Murk. (2008) iosensor discovery of thyroxine transport disrupting chemicals. Toxicol. Appl. Pharmacol. 232(1): 150-160.
Martin, L.A., D.T. Wilson, K.R> Reuhl, M.A. Gallo and C.D. Klaassen. (2012) Polychlorinated biphenyl congeners that increase the glucuronidation and biliary excretion of thyroxine are distinct from the congeners that enhance the serum disappearance of thyroxine. Drug Metab. Dispos. 40(3): 588-595.
Martin, L. and C.D. Klaassen. (2010) Differential effects of polychlorinated biphenyl congeners on serum thyroid hormone levels in rats. Toxicol. Sci. 117(1): 36-44.
Meerts, I.A., Y. Assink, P.H. Cenjin, J.H. Van Den Berg, B.M. Weijers, A. Bergman, J.H. Koeman and A. Brouwer. (2002) Placental transfer of a hydroxylated polychlorinated biphenyl and effects on fetal and maternal thyroid hormone homeostasis in the rat. Toxicol. Sci. 68(2): 361-371.
Meerts, I.A., J.J. van Zanden, E.A. Lujiks, I. van Leeuwen-Bol, G. Marsh, E. Jakobsson, A. Bergman and A. Brouwer. (2000) Potent competitive interactions of some brominated flame retardants and related compounds with human transthyretin in vitro. Toxicol. Sci. 56(1): 95-104.
Mendel, C. M. (1989). Modeling thyroxine transport to liver : rejection of the “enhanced dissociation” hypothesis as applied to thyroxine. Am J Physiol, 257(Endocrinol Metab 20), E764–E771.
Mendel, C. M., Cavalieri, R. R., & Kohrle, J. (1992). Thyroxine (T4) transport and distribution in rats treated with EMD 21388, a synthetic flavonoid that displaces T4 from transthyretin. Endocrinology, 130(3), 1525–1532.
Midgley, J. E. (2001) Direct and indirect free thyroxine assay methods: theory and practice. Clin. Chem. 47(8): 1353-1363.
Miksys, S. and R.F. Tyndale. (2004) The unique regulation of brain cytochrome P450 2 (CYP2) family enzymes by drugs and genetics. Drug Metab. Rev. 36(2): 313-333.
Montano, M., E. Coccco, C. Guignard, G. Marsh, L. Hoffmann, A. Bergman, A.C. Gutleb and A.J. Murk. (2012) New approaches to assess the transthyretin binding capacity of bioactivated thyroid hormone disruptors. Toxicol. Sci. 130(1): 94-105.
Morse, D.C., E.K. Wehler, W. Wesseling, J.H. Koeman and A. Brouwer. (1996) Alterations in rat brain thyroid hormone status following pre- and postnatal exposure to polychlorinated biphenyls (Aroclor 1254). Toxicol. Appl. Pharmacol. 136(2): 269-279.
Morse, D.C., D. Groen, M. Veerman, C.J. van Amerongen, H.B. Koeter, A.E. Smits van Proojie, T.J. Visser, J.H. Koeman and A. Brouwer. (1993) Interference of polychlorinated biphenyls in hepatic and brain thyroid hormone metabolism in fetal and neonatal rats. Toxicol. Appl. Pharmacol. 122(1) :27-33.
Munro, S.L., C.F. Lim, J.G. Hall, J.W. Barlow, D.J. Craik, D.J. Topliss and J.R. Stockigt (1989) Drug competition for thyroxine binding to transthyretin (prealbumin): comparison with effects on thyroxine-binding globulin. J. Clin. Endocrinol. Metab. 68(6): 1141-1147,
Nishimura M, Naito S 2008 Tissue-specific mRNA expression profiles of human solute carrier transporter superfamilies. Drug Metab Pharmacokinet 23:22-44
Pedraza, P., Calvo, R., Obregón, M. J., Asuncion, M., Escobar Del Rey, F., & Morreale De Escobar, G. (1996). Displacement of T4 from transthyretin by the synthetic flavonoid EMD 21388 results in increased production of T3 from T4 in rat dams and fetuses. Endocrinology, 137(11), 4902–4914. http://doi.org/10.1210/en.137.11.4902
Purkey, H.E., M.I. Dorrell and J.W. Kelly. (2001) Evaluating the binding selectivity of transthyretin amyloid fibril inhibitors in blood plasma. Proc. Natl. Acad. Sci. USA 98(10): 5566-5571.
Refetoff, S., N.I. Robin and V.S. Fang. (1970) Parameters of thyroid function in serum of 16 selected vertebrate species: a study of PBI, serum T4, free T4, and the pattern of T4 and T3 binding to serum proteins. Endocrinology 86(4): 793-805.
Refetoff, S. (2015) Thyroid Hormone Serum Transport Proteins. In: De Groot LJ, Chrousos G, Dungan K, Feingold KR, Grossman A, Hershman JM, Koch C, Korbonits M, McLachlan R, New M, Purnell J, Rebar R, Singer F, Vinik A, editors. Endotext [Internet]. South Dartmouth (MA): MDText.com, Inc.; 2000.
Ren, X.M., L.H. Guo, Y. Gao, B.T. Zhang and B. Wan. (2013) Hydroxylated polybrominated diphenyl ethers exhibit different activities on thyroid hormone receptors depending on their degree of bromination. Toxicol. Appl. Pharamacol. 268(3): 256-263.
Ren, X. M., & Guo, L. H. (2012). Assessment of the binding of hydroxylated polybrominated diphenyl ethers to thyroid hormone transport proteins using a site-specific fluorescence probe. Environmental Science and Technology, 46(8), 4633–4640. http://doi.org/10.1021/es2046074
Rerat, C. and H.G. Schwick (1967) [Crystallographic data of blood plasma prealbumin]. [Article in French] Acta Crystallogr. 22(3): 441-442.
Richardson, S. J. (2007). Cell and molecular biology of transthyretin and thyroid hormones. International Review of Cytology, 258(January), 137–93. http://doi.org/10.1016/S0074-7696(07)58003-4
Richardson, S. J., Wijayagunaratne, R. C., D’Souza, D. G., Darras, V. M., & Van Herck, S. L. J. (2015). Transport of thyroid hormones via the choroid plexus into the brain: the roles of transthyretin and thyroid hormone transmembrane transporters. Frontiers in Neuroscience, 9(March), 1–8.
Rickenbacher, U., McKinney, J. D., Oatley, S. J., & Blake, C. C. (1986). Structurally specific binding of halogenated biphenyls to thyroxine transport protein. Journal of Medicinal Chemistry, 29(5), 641–648.
Ritchie, J.W. and P.M. Taylor. (2001) Role of the System L permease LAT1 in amino acid and iodothyronine transport in placenta. Biochem. J. 356(Part 3); 719-725.
Riu, A., J.P. Cravedi, L. Debrauwer, A. Garcia, C. Canlet, I. Jouanin and D. Zalko. (2008) Environ. Int. 34(3): 318-329.
Roberts LM, Woodford K, Zhou M, Black DS, Haggerty JE, Tate EH, Grindstaff KK, Mengesha W, Raman C, Zerangue N 2008 Expression of the thyroid hormone transporters MCT8 (SLC16A2) and OATP14 (SLCO1C1) at the blood-brain barrier. Endocrinology 149:6251-6261
Rotroff, D.M., B.A. Wetmore, D.J. Dix, S.S. Ferguson, H.J. Clewell, K.A. Houck, E.L. Lecluyse, M.E. Anersen, R.S. Judson, C.M. Smith, M.A. Sochaski, R.J. Kavlock, F. Boellmann, M.T. Martin, D.M. Reif, J.F. Wambaugh and R.S. Thomas. (2010) Incorporating human dosimetry and exposure into high-throughput in vitro toxicity screening. 117(2): 348-358.
Sato, K., J. Sugawara, T. Sato, H. Mizutamari, T. Suzuki, A. Ito, T. Mikkaichi, T. Onogawa, M. Tanemoto, M. Unno, T. Abe and K. Okamura. (2003) Expression of organic anion transporting polypeptide E (OATP-E) in human placenta. Placenta 24(2-3): 144-148.
Schreiber, G. (2002). The evolutionary and integrative roles of transthyrein in thyroid hormone homeostasis. Journal of Endocrinology, 175(1), 61–73. http://doi.org/10.1677/joe.0.1750061
Schroder van der Elst, J.P., D. van der Heide, H. Rokos, G. Morreale de Escobar and J. Kohrlre. (1998) Synthetic flavonoids cross the placenta in the rat and are found in fetal brain. Am. J. Physiol. 274(2 Psrt 1): E253-E256.
Schroder van der Elst, J.P., D. van der Heide, H. Rokos, J. Kohrle and G. Morreale de Escobar. (1997) Different tissue distribution, elimination, and kinetics of thyroxine and its conformational analog, the synthetic flavonoid EMD 49209 in the rat. Endocrinology 138(1): 79-84.
Schuur, A.G., F.M. Boekhorst, A. Brouwer and T.J. Visser. (1997) Extrathyroidal effects of 2,3,7,8-tetrachlorodibenzo-p-dioxin on thyroid hormone turnover in male Sprague-Dawley rats. Endocrinology 138(9): 3727-3734.
Sinjari, T. and P.O. Darnerud. (1998) Hydroxylated polychlorinated biphenyls: placental transfer and effects on thyroxine in the foetal mouse. Xenobiotica 28(1): 21-30.
Sparkes, R.S., H. Sasaki, T. Mohandas, K. Yoshioka, I. Kilsak, Y. Sasaki, C. Heinzmann and M.I. Simon. (1987) Assignment of the prealbumin (PALB) gene (familial amyloidotic polyneuropathy) to human chromosome region 18q11.2-q12.1. Hum. Genet. 75(2): 151-154.
Stapleton, H.M., S.M. Kelly, R. Pei, R.J. Letcher and C. Gunsch. (2009) Metabolism of polybrominated diphenyl ethers (PBDEs) by human hepatocytes in vitro. Environ. Health Perspect. 117(2): 197-202.
Tohyama K, Kusuhara H, Sugiyama Y 2004 Involvement of multispecific organic anion transporter, Oatp14 (Slc21a14), in the transport of thyroxine across the blood-brain barrier. Endocrinology
Ucan-Marin, F., A. Arukwe, A.S. Mortensen, G.W. Gabrielsen and R.J. Letcher. (2010) Recombinant albumin and transthyretin transport proteins from two gull species and human: chlorinated and brominated contaminant binding and thyroid hormones. Environ. Sci. Technol. 44(1): 497-504.
Van Birgelen, A.P., E.A. Smit, I.M. Kampen, C.N. Groeneveld, K.M. Case, J. Van der Kolk, H. Poiger, M. Van den Berg, J.H. Koeman and A. Brouwer. (1995) Subchronic effects of 2,3,7,8-TCDD or PCBs on thyroid hormone metabolism: use in risk assessment. Eur. J. Pharmacol. 293(1) : 77-85.
Van den Berg, K. J. (1990). Interaction of chlorinated phenols with thyroxine binding sites of human transthyretin, albumin and thyroid binding globulin. Chemico-Biological Interactions, 76(1), 63–75.
Van den Berg, K. J., Van Raaij, J. a G. M., Bragt, P. C., & Notten, W. R. F. (1991). Interactions of halogenated industrial chemicals with transthyretin and effects on thyroid hormone levels in vivo. Archives of Toxicology, 65(1), 15–19.
Viberg, H., A. Fredriksson and P. Eriksson. (2002) Neonatal exposure to the brominated flame retardant 2,2',4,4',5-pentabromodiphenyl ether causes altered susceptibility in the cholinergic transmitter system in the adult mouse. Toxicol. Sci. 67(1): 104-107.
Viollon-Abadie, C., D. Lassere, E. Debruyne, L. Nicod, N. Carmichael and L. Richert. (1999) Phenobarbital, beta-naphthoflavone, clofibrate, and pregnenolone-16alpha-carbonitrile do not affect hepatic thyroid hormone UDP-glucuronosyl transferase activity, and thyroid gland function in mice. Toxicol. Appl. Pharmacol. 155(1) 1-12.
Visser, T.J. and R.P. Peeters. (2012) Metabolism of thyroid hormone. In: De Groot LJ, Chrousos G, Dungan K, Feingold KR, Grossman A, Hershman JM, Koch C, Korbonits M, McLachlan R, New M, Purnell J, Rebar R, Singer F, Vinik A, editors. Endotext [Internet]. South Dartmouth (MA): MDText.com, Inc.; 2000-.
Visser, T. J. (2010). Cellular Uptake of Thyroid Hormones. In: De Groot LJ, Chrousos G, Dungan K, Feingold KR, Grossman A, Hershman JM, Koch C, Korbonits M, McLachlan R, New M, Purnell J, Rebar R, Singer F, Vinik A, editors. Endotext [Internet]. South Dartmouth (MA): MDText.com, Inc.; 2000-.
Visser, T.J. (1996) Role of sulfate in thyroid hormone sulfation. Eur. J. Endocrinol. 134(1): 12-14.
Visser, T.J., E. Kaptein, J.A. van Raaij, C.T. Joe, T. Ebner and B. Burchell. (1993)
Multiple UDP-glucuronyltransferases for the glucuronidation of thyroid hormone with preference for 3,3',5'-triiodothyronine (reverse T3). FEBS Lett. 315(1): 65-68.
Weiss, J.M., P.L. Andersson, M.H. Lamoree, P.E. Leonards, S.P. van Leeuwen and T. Hamers. (2009) Competitive binding of poly- and perfluorinated compounds to the thyroid hormone transport protein transthyretin. Toxicol. Sci. 109(2): 206-216.
Weiss, J. M., Andersson, P. L., Zhang, J., Simon, E., Leonards, P. E. G., Hamers, T., & Lamoree, M. H. (2015). Tracing thyroid hormone-disrupting compounds: database compilation and structure-activity evaluation for an effect-directed analysis of sediment. Analytical and Bioanalytical Chemistry, 5625–5634. http://doi.org/10.1007/s00216-015-8736-9
Yamauchi, K., A. Ishihara, H. Fukazawa and Y. Terao. (2003) Competitive interactions of chlorinated phenol compounds with 3,3',5-triiodothyronine binding to transthyretin: detection of possible thyroid-disrupting chemicals in environmental waste water. Toxicol. Appl. Pharmacol. 187(2): 110-117.
Yen, P. M. (2001). Physiological and molecular basis of thyroid hormone action. Physiological Reviews, 81(3), 1097–1142.
Zhang, J., J.H. Kamstra, M. Ghorbanzadeh, J.M. Weiss, T. Hamers and P.L. Andersson. (2015) In Silico Approach To Identify Potential Thyroid Hormone Disruptors among Currently Known Dust Contaminants and Their Metabolites. Environ. Sci. Technol. 49(16): 10099-10107.
Zoeller, R. T., Tan, S. W., & Tyl, R. W. (2007). General background on the hypothalamic-pituitary-thyroid (HPT) axis. Critical Reviews in Toxicology, 37(1-2), 11–53.
Zoeller, R.T. and J. Rovet. (2004) Timing of thyroid hormone action in the developing brain: clinical observations and experimental findings. J. Neuroendocrinol. 16(10): 809-818.